Reactions with no subsystem in Piscirickettsia salmonis (part 1 of 2)
Subsystem of Fuentealb2016 - Genome-scale metabolic reconstruction (iPF215) of Piscirickettsia salmonis LF-89 (BioModels MODEL1610250000), a genome-scale metabolic model of Piscirickettsia salmonis. It holds 264 reactions.

- NAD + Octanoyl-ACP <-> H+ (cpd00067_c0_c) + NADH + (2E)-Octenoyl-[acp] in the cytoplasm. Octanoyl-[acyl-carrier protein]:malonyl-CoA (EC 1.3.1.9, 2.3.1.86), no gene assigned.
- 5-10-Methenyltetrahydrofolate + H2O (cpd00001_c0_c) <-> H+ (cpd00067_c0_c) + 10-Formyltetrahydrofolate in the cytoplasm. 5,10-Methenyltetrahydrofolate 5-hydrolase(decyclizing) (EC 3.5.4.9), no gene assigned.
- L-Glutamate5-semialdehyde + NAD + H2O (cpd00001_c0_c) <-> 2 H+ (cpd00067_c0_c) + NADH + L-Glutamate (cpd00023_c0_c) in the cytoplasm. L-Glutamate 5-semialdehyde:NAD+ oxidoreductase (EC 1.2.1.88, 1.5.1.12), no gene assigned.
- GSH + H2O (cpd00001_c0_c) <-> L-Glutamate (cpd00023_c0_c) + Cys-Gly in the cytoplasm. glutathione hydralase (periplasmic) (EC 2.3.2.2, 3.4.19.13), no gene assigned.
- N-Formimino-L-glutamate + H2O (cpd00001_c0_c) <-> L-Glutamate (cpd00023_c0_c) + Formamide (cpd00378_c0_c) in the cytoplasm. N-Formimino-L-glutamate formiminohydrolase (EC 3.5.3.8), no gene assigned.
- NAD + H2O (cpd00001_c0_c) + L-Glutamate (cpd00023_c0_c) <-> NH3 (cpd00013_c0_c) + 2-Oxoglutarate + H+ (cpd00067_c0_c) + NADH in the cytoplasm. L-Glutamate:NAD+ oxidoreductase (deaminating) (EC 1.4.1.2, 1.4.1.3, 1.4.1.4), no gene assigned.
- L-Serine <-> NH3 (cpd00013_c0_c) + Pyruvate in the cytoplasm. L-serine ammonia-lyase (EC 4.2.1.13, 4.3.1.17, 4.3.1.19), no gene assigned.
- S-Aminomethyldihydrolipoylprotein + Tetrahydrofolate <-> NH3 (cpd00013_c0_c) + 5-10-Methylenetetrahydrofolate + Dihydrolipolprotein in the cytoplasm. S-aminomethyldihydrolipoylprotein:(6S)-tetrahydrofolate (EC 2.1.2.10), no gene assigned.
- L-Histidine (cpd00119_c0_c) <-> NH3 (cpd00013_c0_c) + Urocanate in the cytoplasm. L-Histidine ammonia-lyase (EC 4.3.1.3), no gene assigned.
- NH3 (cpd00013_c0_c) + Chorismate -> H+ (cpd00067_c0_c) + anthranilate + H2O (cpd00001_c0_c) + Pyruvate in the cytoplasm. biosintesis trp, no gene assigned.
- 2-Oxoglutarate + D-Alanine <-> D-Glutamate + Pyruvate in the cytoplasm. D-Alanine:2-oxoglutarate aminotransferase (EC 2.6.1.21), no gene assigned.
- NAD + H2O (cpd00001_c0_c) + L-Alanine <-> NH3 (cpd00013_c0_c) + H+ (cpd00067_c0_c) + NADH + Pyruvate in the cytoplasm. L-Alanine:NAD+ oxidoreductase (deaminating) (EC 1.4.1.1), no gene assigned.
- H2O (cpd00001_c0_c) + L-Asparagine <-> L-Aspartate + NH3 (cpd00013_c0_c) in the cytoplasm. L-Asparagine amidohydrolase (EC 3.5.1.1, 3.5.1.38), no gene assigned.
- L-Glutamine + H2O (cpd00001_c0_c) <-> NH3 (cpd00013_c0_c) + L-Glutamate (cpd00023_c0_c) in the cytoplasm. L-Glutamine amidohydrolase (EC 3.5.1.2, 3.5.1.38, 6.3.5.4), no gene assigned.
- L-Glutamine + Chorismate <-> L-Glutamate (cpd00023_c0_c) + ADC in the cytoplasm. chorismate:L-glutamine aminotransferase (EC 2.6.1.85), no gene assigned.
- NAD + 2 H2O (cpd00001_c0_c) + 1-Pyrroline-5-carboxylate <-> H+ (cpd00067_c0_c) + NADH + L-Glutamate (cpd00023_c0_c) in the cytoplasm. L-1-Pyrroline-5-carboxylate:NAD+ oxidoreductase (EC 1.5.1.12), no gene assigned.
- 2-Oxoglutarate + N-Succinyl-L-2,6-diaminopimelate <-> L-Glutamate (cpd00023_c0_c) + N-Succinyl-L-2-amino-6-oxopimelate in the cytoplasm. N-Succinyl-L-2,6-diaminoheptanedioate:2-ocoglytarate (EC 2.6.1.17), no gene assigned.
- L-Aspartate + 2-Oxoglutarate <-> L-Glutamate (cpd00023_c0_c) + Oxaloacetate in the cytoplasm. L-Aspartate:2-oxoglutarate aminotransferase (EC 2.6.1.1), no gene assigned.
- L-Glutamine + D-fructose-6-phosphate <-> D-Glucosamine phosphate + L-Glutamate (cpd00023_c0_c) in the cytoplasm. L-Glutamine:D-fructose-6-phosphate aminotransferase (hexose (EC 2.6.1.16), no gene assigned.
- 5-Phosphoribosylamine + PPi (cpd00012_c0_c) + L-Glutamate (cpd00023_c0_c) <-> PRPP + L-Glutamine + H2O (cpd00001_c0_c) in the cytoplasm. 5-Phosphoribosylamine:pyrophosphate phosphoribosyltransferase (EC 2.4.2.14), no gene assigned.
- PRPP + anthranilate <-> PPi (cpd00012_c0_c) + N-5-phosphoribosyl-anthranilate in the cytoplasm. biosintesis trp, no gene assigned.
- Farnesylfarnesylgeraniol + PPi (cpd00012_c0_c) <-> all-trans-Heptaprenyl diphosphate + Isopentenyldiphosphate in the cytoplasm. rxn12008 (EC 2.5.1.-), no gene assigned.
- Isopentenyldiphosphate <-> DMAPP in the cytoplasm. Isopentenyl-diphosphate delta3-delta2-isomerase (EC 5.3.3.2), no gene assigned.
- all-trans-Hexaprenyl diphosphate + Isopentenyldiphosphate <-> all-trans-Heptaprenyl diphosphate + PPi (cpd00012_c0_c) in the cytoplasm. trans-hexaprenyltranstransferase (EC 2.5.1.-, 2.5.1.30), no gene assigned.
- H+ (cpd00067_c0_c) + PPi (cpd00012_c0_c) -> PPi + H+ in the cytoplasm. phosphate ABC transporter permease protein, no gene assigned.
- AMP + PPi (cpd00012_c0_c) <-> Adenine + PRPP in the cytoplasm. AMP:pyrophosphate phosphoribosyltransferase (EC 2.4.2.7, 2.4.2.8), no gene assigned.
- PPi (cpd00012_c0_c) + XMP <-> PRPP + XAN in the cytoplasm. XMP:pyrophosphate phosphoribosyltransferase (EC 2.4.2.22, 2.4.2.8), no gene assigned.
- Quinolinate + 2 H+ (cpd00067_c0_c) + PRPP -> Nicotinate ribonucleotide + PPi (cpd00012_c0_c) + CO2 (cpd00011_c0_c) in the cytoplasm. Nicotinate-nucleotide:pyrophosphate phosphoribosyltransferase (EC 2.4.2.19), no gene assigned.
- UTP + N-Acetyl-D-glucosamine1-phosphate <-> PPi (cpd00012_c0_c) + UDP-N-acetylglucosamine in the cytoplasm. UTP:N-acetyl-alpha-D-glucosamine-1-phosphate uridylyltransferase (EC 2.7.7.23), no gene assigned.
- TTP + Glucose-1-phosphate <-> dTDPglucose + PPi (cpd00012_c0_c) in the cytoplasm. dTTP:alpha-D-glucose-1-phosphate thymidylyltransferase (EC 2.7.7.24), no gene assigned.
- UTP + D-Galactose 1-phosphate <-> PPi (cpd00012_c0_c) + UDP-galactose in the cytoplasm. UTP:alpha-D-hexose-1-phosphate uridylyltransferase (EC 2.7.7.10), no gene assigned.
- Farnesylfarnesylgeraniol + 4-Hydroxybenzoate <-> 3-Octaprenyl-4-hydroxybenzoate + PPi (cpd00012_c0_c) in the cytoplasm. Hydroxybenzoate octaprenyltransferase (EC 2.5.1.-, 2.5.1.39), no gene assigned.
- IMP + PPi (cpd00012_c0_c) <-> PRPP + HYXN in the cytoplasm. IMP:pyrophosphate phosphoribosyltransferase (EC 2.4.2.8), no gene assigned.
- PPi (cpd00012_c0_c) + Orotidylic acid <-> Orotate + PRPP in the cytoplasm. Orotidine-5'-phosphate:pyrophosphate phosphoribosyltransferase (EC 2.4.2.10), no gene assigned.
- PPi (cpd00012_c0_c) + UMP <-> PRPP + Uracil in the cytoplasm. UMP:pyrophosphate phosphoribosyltransferase (EC 2.4.2.9), no gene assigned.
- Uracil + deoxyribose-1-phosphate <-> H+ (cpd00067_c0_c) + Phosphate (cpd00009_c0_c) + Deoxyuridine in the cytoplasm. deoxyuridine:orthophosphate 2-deoxy-D-ribosyltransferase (EC 2.4.2.1, 2.4.2.23, 2.4.2.3), no gene assigned.
- H+ (cpd00067_c0_c) + Adenosine + Phosphate (cpd00009_c0_c) <-> Ribose 1-phosphate + Adenine in the cytoplasm. Adenosine:orthophosphate ribosyltransferase (EC 2.4.2.1), no gene assigned.
- H+ (cpd00067_c0_c) + Deoxyadenosine + Phosphate (cpd00009_c0_c) <-> Adenine + deoxyribose-1-phosphate in the cytoplasm. Deoxyadenosine:orthophosphate ribosyltransferase (EC 2.4.2.1), no gene assigned.
- deoxyribose-1-phosphate <-> deoxyribose-5-phosphate in the cytoplasm. 2-Deoxy-D-ribose 1-phosphate 1,5-phosphomutase (EC 5.4.2.7), no gene assigned.
- H+ (cpd00067_c0_c) + Deoxyguanosine + Phosphate (cpd00009_c0_c) <-> Guanine + deoxyribose-1-phosphate in the cytoplasm. Deoxyguanosine:orthophosphate ribosyltransferase (EC 2.4.2.1, 2.4.2.4), no gene assigned.
- H+ (cpd00067_c0_c) + Guanosine + Phosphate (cpd00009_c0_c) <-> Ribose 1-phosphate + Guanine in the cytoplasm. guanosine:orthophosphate ribosyltransferase (EC 2.4.2.1, 2.4.2.15), no gene assigned.
- GMP + PPi (cpd00012_c0_c) <-> PRPP + Guanine in the cytoplasm. GMP:pyrophosphate phosphoribosyltransferase (EC 2.4.2.22, 2.4.2.7, 2.4.2.8), no gene assigned.
- H+ (cpd00067_c0_c) + Phosphate (cpd00009_c0_c) + Xanthosine <-> Ribose 1-phosphate + XAN in the cytoplasm. Xanthosine:orthophosphate ribosyltransferase (EC 2.4.2.-, 2.4.2.1), no gene assigned.
- H+ (cpd00067_c0_c) + Inosine + Phosphate (cpd00009_c0_c) <-> Ribose 1-phosphate + HYXN in the cytoplasm. inosine:orthophosphate ribosyltransferase (EC 2.4.2.1, 2.4.2.15), no gene assigned.
- Ribose 1-phosphate <-> ribose-5-phosphate in the cytoplasm. D-Ribose 1,5-phosphomutase (EC 5.4.2.2, 5.4.2.7), no gene assigned.
- Sedoheptulose7-phosphate + Glyceraldehyde3-phosphate <-> D-Xylulose5-phosphate + ribose-5-phosphate in the cytoplasm. Sedoheptulose-7-phosphate:D-glyceraldehyde-3-phosphate (EC 2.2.1.1), no gene assigned.
- Glyceraldehyde3-phosphate + D-fructose-6-phosphate <-> D-Erythrose4-phosphate + D-Xylulose5-phosphate in the cytoplasm. D-Fructose 6-phosphate:D-glyceraldehyde-3-phosphate glycolaldehyde (EC 2.2.1.1), no gene assigned.
- D-Ribulose5-phosphate <-> D-Xylulose5-phosphate in the cytoplasm. D-Ribulose-5-phosphate 3-epimerase (EC 5.1.3.1), no gene assigned.
- Sedoheptulose7-phosphate + Glyceraldehyde3-phosphate <-> D-Erythrose4-phosphate + D-fructose-6-phosphate in the cytoplasm. Sedoheptulose-7-phosphate:D-glyceraldehyde-3-phosphate (EC 2.2.1.2), no gene assigned.
- D-glucose-6-phosphate <-> D-fructose-6-phosphate in the cytoplasm. D-Glucose-6-phosphate ketol-isomerase (EC 5.3.1.9), no gene assigned.
- beta-D-Glucose 6-phosphate <-> D-fructose-6-phosphate in the cytoplasm. beta-D-Glucose 6-phosphate ketol-isomerase (EC 5.3.1.9), no gene assigned.
- Sedoheptulose 1,7-bisphosphate <-> D-Erythrose4-phosphate + Glycerone-phosphate in the cytoplasm. Sedoheptulose 1,7-bisphosphate D-glyceraldehyde-3-phosphate-lyase (EC 4.1.2.-, 4.1.2.13), no gene assigned.
- Glycerol-3-phosphate (cpd00080_c0_c) + FAD <-> FADH2 + Glycerone-phosphate in the cytoplasm. sn-Glycerol-3-phosphate:(acceptor) 2-oxidoreductase (EC 1.1.5.3, 1.1.99.5), no gene assigned.
- D-fructose-1,6-bisphosphate <-> Glyceraldehyde3-phosphate + Glycerone-phosphate in the cytoplasm. D-Fructose-1,6-bisphosphate D-glyceraldehyde-3-phosphate-lyase (EC 4.1.2.13), no gene assigned.
- Glycerol-3-phosphate (cpd00080_c0_c) + NAD <-> H+ (cpd00067_c0_c) + NADH + Glycerone-phosphate in the cytoplasm. sn-Glycerol-3-phosphate:NAD+ 2-oxidoreductase (EC 1.1.1.8, 1.1.1.94), no gene assigned.
- H+ (cpd00067_c0_c) + 3-Phosphoglycerate + ATP <-> ADP (cpd00008_c0_c) + 1,3-Bisphospho-D-glycerate in the cytoplasm. ATP:3-phospho-D-glycerate 1-phosphotransferase (EC 2.7.2.3), no gene assigned.
- NAD + Glyceraldehyde3-phosphate + Phosphate (cpd00009_c0_c) <-> NADH + 1,3-Bisphospho-D-glycerate in the cytoplasm. D-Glyceraldehyde-3-phosphate:NAD+ oxidoreductase(phosphorylating) (EC 1.2.1.12, 1.2.1.59), no gene assigned.
- NAD + L-Malate <-> H+ (cpd00067_c0_c) + NADH + Oxaloacetate in the cytoplasm. (S)-malate:NAD+ oxidoreductase (EC 1.1.1.299, 1.1.1.37), no gene assigned.
- H+ (cpd00067_c0_c) + Citrate + CoA <-> Acetyl-CoA + H2O (cpd00001_c0_c) + Oxaloacetate in the cytoplasm. Citrate oxaloacetate-lyase ((pro-3S)-CH2COO- -> acetyl-CoA) (EC 2.3.3.1, 2.3.3.16, 2.3.3.3), no gene assigned.
- 2 Acetyl-CoA <-> Acetoacetyl-CoA + CoA in the cytoplasm. Acetyl-CoA:acetyl-CoA C-acetyltransferase (EC 2.3.1.9), no gene assigned.
- (R)-3-Hydroxybutanoyl-CoA + NADP <-> Acetoacetyl-CoA + H+ (cpd00067_c0_c) + NADPH in the cytoplasm. (R)-3-Hydroxybutanoyl-CoA:NADP+ oxidoreductase (EC 1.1.1.36), no gene assigned.
- 2 NADP + Mevalonic acid + CoA <-> 2 H+ (cpd00067_c0_c) + 2 NADPH + HMG-CoA in the cytoplasm. (R)-Mevalonate:NADP+ oxidoreductase (CoA acylating) (EC 1.1.1.34), no gene assigned.
- Isocitrate + NADP <-> H+ (cpd00067_c0_c) + Oxalosuccinate + NADPH in the cytoplasm. Isocitrate:NADP+ oxidoreductase (decarboxylating) (EC 1.1.1.42), no gene assigned.
- NAD + Dihydrolipolprotein <-> H+ (cpd00067_c0_c) + NADH + Lipoylprotein in the cytoplasm. dihydrolipoylprotein:NAD+ oxidoreductase (EC 1.8.1.4), no gene assigned.
- 3-Oxooctodecanoyl-ACP + H+ (cpd00067_c0_c) + NADPH <-> NADP + 3-Hydroxyoctodecanoyl-ACP in the cytoplasm. 3-Hydroxyoctodecanoyl-ACP:NADP+ oxidoreductase (EC 1.1.1.0), no gene assigned.
- 3-Hydroxyoctodecanoyl-ACP <-> trans-Octodec-2-enoyl-ACP + H2O (cpd00001_c0_c) in the cytoplasm. trans-Octodec-2-enoyl-ACP hydro-lyase (EC 4.2.1.0), no gene assigned.
- 3-4-dihydroxy-2-butanone4-phosphate + 4--1-D-Ribitylamino-5-aminouracil <-> H+ (cpd00067_c0_c) + 2 H2O (cpd00001_c0_c) + 6-7-Dimethyl-8--1-D-ribityllumazine + Phosphate (cpd00009_c0_c) in the cytoplasm. 6,7-Dimethyl-8-(1-D-ribityl)lumazine:6,7-dimethyl-8-(1-D-ribityl) (EC 2.5.1.78), no gene assigned.
- Holo-[carboxylase] + H2CO3 + ATP <-> H+ (cpd00067_c0_c) + ADP (cpd00008_c0_c) + Carboxybiotin-carboxyl-carrier protein + Phosphate (cpd00009_c0_c) in the cytoplasm. biotin-carboxyl-carrier-protein:carbon-dioxide ligase (ADP-forming) (EC 6.3.4.14), no gene assigned.
- CoA + ATP + Succinate <-> Succinyl-CoA + ADP (cpd00008_c0_c) + Phosphate (cpd00009_c0_c) in the cytoplasm. Succinate:CoA ligase (ADP-forming) (EC 6.2.1.5), no gene assigned.
- UDP-N-acetylglucosamine + Phosphoenolpyruvate <-> H+ (cpd00067_c0_c) + UDP-N-acetylglucosamine enolpyruvate + Phosphate (cpd00009_c0_c) in the cytoplasm. Phosphoenolpyruvate:UDP-N-acetyl-D-glucosamine (EC 2.5.1.7), no gene assigned.
- NADP + L-Aspartate4-semialdehyde + Phosphate (cpd00009_c0_c) <-> NADPH + 4-Phospho-L-aspartate in the cytoplasm. L-Aspartate-4-semialdehyde:NADP+ oxidoreductase (phosphorylating) (EC 1.2.1.11), no gene assigned.
- 3-phosphoshikimate + Phosphoenolpyruvate <-> H+ (cpd00067_c0_c) + 5-O--1-Carboxyvinyl-3-phosphoshikimate + Phosphate (cpd00009_c0_c) in the cytoplasm. Phosphoenolpyruvate:3-phosphoshikimate (EC 2.5.1.19), no gene assigned.
- Phosphate + H+ <-> H+ (cpd00067_c0_c) + Phosphate (cpd00009_c0_c) in the cytoplasm. PIt6 (EC 2.A.20.-.-), no gene assigned.
- dGMP + H2O (cpd00001_c0_c) <-> H+ (cpd00067_c0_c) + Deoxyguanosine + Phosphate (cpd00009_c0_c) in the cytoplasm. 2'-Deoxyguanosine 5'-monophosphate phosphohydrolase (EC 3.1.3.5), no gene assigned.
- ADP (cpd00008_c0_c) + Phosphate (cpd00009_c0_c) + 4 H+ -> 3 H+ (cpd00067_c0_c) + H2O (cpd00001_c0_c) + ATP in the cytoplasm. ATP synthase (four protons for one ATP) (EC 3.6.3.14, 7.1.2.2), no gene assigned.
- NAD + L-Proline (cpd00129_c0_c) <-> H+ (cpd00067_c0_c) + NADH + 1-Pyrroline-5-carboxylate in the cytoplasm. L-Proline:NAD+ 5-oxidoreductase (EC 1.5.1.2), no gene assigned.
- 2 NO + NADPH + 2 O2 (cpd00007_c0_c) <-> NADP + H+ (cpd00067_c0_c) + 2 Nitrate in the cytoplasm. nitric oxide, NADPH2:oxygen oxidoreductase (EC 1.14.12.17), no gene assigned.
- NADP + L-Proline (cpd00129_c0_c) <-> H+ (cpd00067_c0_c) + NADPH + 1-Pyrroline-5-carboxylate in the cytoplasm. L-Proline:NADP+ 5-oxidoreductase (EC 1.5.1.2), no gene assigned.
- NADP + R-3-hydroxypalmitoyl-acyl-carrierprotein- <-> H+ (cpd00067_c0_c) + NADPH + 3-oxohexadecanoyl-acp in the cytoplasm. (3R)-3-Hydroxypalmitoyl-[acyl-carrier-protein]:NADP+ oxidoreductase (EC 1.1.1.100, 2.3.1.85, 2.3.1.86), no gene assigned.
- NADP + D-3-Hydroxyhexanoyl-[acp] <-> 3-Oxohexanoyl-[acp] + H+ (cpd00067_c0_c) + NADPH in the cytoplasm. (3R)-3-Hydroxyhexanoyl-[acyl-carrier-protein]:NADP+ oxidoreductase (EC 1.1.1.100, 2.3.1.85, 2.3.1.86), no gene assigned.
- S-Dihydroorotate + H2O (cpd00001_c0_c) <-> H+ (cpd00067_c0_c) + N-Carbamoyl-L-aspartate in the cytoplasm. (S)-Dihydroorotate amidohydrolase (EC 3.5.2.3), no gene assigned.
- NADP + L-Homoserine <-> H+ (cpd00067_c0_c) + NADPH + L-Aspartate4-semialdehyde in the cytoplasm. L-Homoserine:NADP+ oxidoreductase (EC 1.1.1.3), no gene assigned.
- 2 NO + NADH + 2 O2 (cpd00007_c0_c) <-> H+ (cpd00067_c0_c) + NAD + 2 Nitrate in the cytoplasm. nitric oxide, NAD(P)H2:oxygen oxidoreductase (EC 1.14.12.17), no gene assigned.
- L-Tyrosine + H+ <-> H+ (cpd00067_c0_c) + L-Tyrosine (cpd00069_c0_c) in the cytoplasm. TYRt6 (EC 2.A.3.1.-), no gene assigned. Closed in the default model.
- S-Adenosyl-L-methionine + 2-Octaprenyl-6-hydroxyphenol <-> H+ (cpd00067_c0_c) + 2-Octaprenyl-6-methoxyphenol + S-Adenosyl-homocysteine in the cytoplasm. 2-octaprenyl-6-hydroxyphenol methylase (EC 2.1.1.222), no gene assigned.
- 2-Octaprenyl-3-methyl-5-hydroxy-6-methoxy-1,4-benzoquinone + S-Adenosyl-L-methionine <-> Ubiquinone-8 + S-Adenosyl-homocysteine in the cytoplasm. 3-demethylubiquinone-9 3-o-methyltransferase (EC 2.1.1.64), no gene assigned.
- Dodecanoyl-ACP + NAD <-> H+ (cpd00067_c0_c) + NADH + (2E)-Dodecenoyl-[acp] in the cytoplasm. Dodecanoyl-[acyl-carrier protein]:malonyl-CoA (EC 1.3.1.9, 2.3.1.86), no gene assigned.
- Riboflavin + H+ <-> H+ (cpd00067_c0_c) + Riboflavin (cpd00220_c0_c) in the cytoplasm. riboflavin transport in/out via proton symport, no gene assigned. Closed in the default model.
- H+ (cpd00067_c0_c) + H2CO3 <-> CO2 (cpd00011_c0_c) + H2O (cpd00001_c0_c) in the cytoplasm. Carbonic acid hydro-lyase (EC 4.2.1.1), no gene assigned.
- NADP + dTDP-rhamnose <-> dTDP-4-oxo-L-rhamnose + H+ (cpd00067_c0_c) + NADPH in the cytoplasm. dTDP-6-deoxy-L-mannose:NADP+ 4-oxidoreductase (EC 1.1.1.133), no gene assigned.
- Glycerol-3-phosphate + H+ <-> Glycerol-3-phosphate (cpd00080_c0_c) + H+ (cpd00067_c0_c) in the cytoplasm. glycerol-3-phosphate transport in via proton symport, no gene assigned. Closed in the default model.
- NADP + 5-Amino-6--5-phosphoribitylaminouracil <-> H+ (cpd00067_c0_c) + NADPH + 5-Amino-6--5-phosphoribosylaminouracil in the cytoplasm. 5-amino-6-(5-phosphoribitylamino)uracil:NADP+ 1'-oxidoreductase (EC 1.1.1.193), no gene assigned.
- NAD + hexadecanoyl-acp <-> H+ (cpd00067_c0_c) + NADH + (2E)-Hexadecenoyl-[acp] in the cytoplasm. Hexadecanoyl-[acyl-carrier protein]:malonyl-CoA (EC 1.3.1.9, 2.3.1.86), no gene assigned.
- 1,2-ditetradecanoyl-sn-glycerol 3-phosphate + H2O (cpd00001_c0_c) <-> H+ (cpd00067_c0_c) + 1-tetradecanoyl-sn-glycerol 3-phosphate + Myristic acid in the cytoplasm. Phospholipase A2 (phosphatidate, n-C14:0) (periplasm) (EC 3.1.1.4), no gene assigned.
- (R)-3-Hydroxydecanoyl-[acyl-carrier protein] + NADP <-> H+ (cpd00067_c0_c) + NADPH + 3-oxodecanoyl-acp in the cytoplasm. (3R)-3-Hydroxydecanoyl-[acyl-carrier-protein]:NADP+ oxidoreductase (EC 1.1.1.100, 2.3.1.85, 2.3.1.86), no gene assigned.
- GAR + 10-Formyltetrahydrofolate <-> H+ (cpd00067_c0_c) + N-Formyl-GAR + Tetrahydrofolate in the cytoplasm. 10-Formyltetrahydrofolate:5'-phosphoribosylglycinamide (EC 2.1.2.2), no gene assigned.
- K+ (cpd00205_c0_c) + H+ <-> H+ (cpd00067_c0_c) + K+ in the cytoplasm. potassium transport out via proton antiport (EC 2.A.37.-.-), no gene assigned.
- H+ (cpd00067_c0_c) + NADPH + L-Aspartate4-semialdehyde + Putrescine -> NADP + Spermidine + CO2 (cpd00011_c0_c) + H2O (cpd00001_c0_c) in the cytoplasm. poliamina, no gene assigned.
- IMP + NAD + H2O (cpd00001_c0_c) <-> H+ (cpd00067_c0_c) + NADH + XMP in the cytoplasm. IMP:NAD+ oxidoreductase (EC 1.1.1.205), no gene assigned.
- Acetaldehyde + NAD + CoA <-> H+ (cpd00067_c0_c) + Acetyl-CoA + NADH in the cytoplasm. acetaldehyde:NAD+ oxidoreductase (CoA-acetylating) (EC 1.2.1.10), no gene assigned.
- Acetyl-CoA + Glycine <-> L-2-Amino-acetoacetate + CoA in the cytoplasm. Succinyl-CoA:glycine C-succinyl-transferase(decarboxylating) (EC 2.3.1.29), no gene assigned.
- L-Threonine (cpd00161_c0_c) + NAD <-> H+ (cpd00067_c0_c) + NADH + L-2-Amino-acetoacetate in the cytoplasm. L-Threonine:NAD+ oxidoreductase (EC 1.1.1.103), no gene assigned.
- NAD + (S)-3-Hydroxybutyryl-CoA <-> Acetoacetyl-CoA + H+ (cpd00067_c0_c) + NADH in the cytoplasm. (S)-3-Hydroxybutanoyl-CoA:NAD+ oxidoreductase (EC 1.1.1.211, 1.1.1.35), no gene assigned.
- H+ (cpd00067_c0_c) + TPP + Pyruvate -> 2-Hydroxyethyl-ThPP + CO2 (cpd00011_c0_c) in the cytoplasm. pyruvate:thiamin diphosphate acetaldehydetransferase (EC 1.2.4.1, 2.2.1.6, 4.1.1.1), no gene assigned.
- 2-Hydroxyethyl-ThPP + Lipoamide <-> TPP + S-Acetyldihydrolipoamide in the cytoplasm. 2-(alpha-Hydroxyethyl)thiamine diphosphate:lipoamide (EC 1.2.4.1), no gene assigned.
- Lipoamide + 3-Carboxy-1-hydroxypropyl-ThPP <-> S-Succinyldihydrolipoamide + TPP in the cytoplasm. 3-Carboxy-1-hydroxypropyl-ThPP:lipoamde (EC 1.2.4.2), no gene assigned.
- Succinyl-CoA + Dihydrolipoamide <-> S-Succinyldihydrolipoamide + CoA in the cytoplasm. succinyl-CoA:enzyme N6-(dihydrolipoyl)lysine S-succinyltransferase (EC 2.3.1.61), no gene assigned.
- S-Acetyldihydrolipoamide + CoA -> Acetyl-CoA + Dihydrolipoamide in the cytoplasm. acetyl-CoA:enzyme N6-(dihydrolipoyl)lysine S-acetyltransferase (EC 2.3.1.12), no gene assigned.
- Acetyl-CoA + ACP <-> Acetyl-ACP + CoA in the cytoplasm. acetyl-CoA:[acyl-carrier-protein] S-acetyltransferase (EC 2.3.1.179, 2.3.1.180, 2.3.1.38), no gene assigned.
- Acetyl-CoA + Carboxybiotin-carboxyl-carrier protein <-> Holo-[carboxylase] + Malonyl-CoA in the cytoplasm. Acetyl-CoA:carbon-dioxide ligase (ADP-forming) (EC 6.4.1.2), no gene assigned.
- ACP + Malonyl-CoA <-> Malonyl-acyl-carrierprotein- + CoA in the cytoplasm. malonyl-ACP:[acyl-carrier-protein] transferase (EC 2.3.1.39, 2.3.1.85, 2.3.1.86), no gene assigned.
- H+ (cpd00067_c0_c) + HMG-CoA + CoA <-> Acetoacetyl-CoA + Acetyl-CoA + H2O (cpd00001_c0_c) in the cytoplasm. (S)-3-Hydroxy-3-methylglutaryl-CoA acetoacetyl-CoA-lyase (EC 2.3.3.10, 4.1.3.5), no gene assigned.
- NAD + Dihydrolipoamide <-> H+ (cpd00067_c0_c) + NADH + Lipoamide in the cytoplasm. Dihydrolipoamide:NAD+ oxidoreductase (EC 1.8.1.4), no gene assigned.
- NADP + Shikimate <-> H+ (cpd00067_c0_c) + NADPH + 3-Dehydroshikimate in the cytoplasm. Shikimate:NADP+ 5-oxidoreductase (EC 1.1.1.25, 1.1.1.282), no gene assigned.
- NAD + L-Homoserine <-> H+ (cpd00067_c0_c) + NADH + L-Aspartate4-semialdehyde in the cytoplasm. L-Homoserine:NAD+ oxidoreductase (EC 1.1.1.3), no gene assigned.
- 1,2-dioctadecanoyl-sn-glycerol 3-phosphate + H2O (cpd00001_c0_c) <-> H+ (cpd00067_c0_c) + 1-octadecanoyl-sn-glycerol 3-phosphate + ocdca in the cytoplasm. Phospholipase A2 (phosphatidate, n-C18:0) (periplasm) (EC 3.1.1.4), no gene assigned.
- NADP + tetrahydrodipicolinate <-> H+ (cpd00067_c0_c) + NADPH + Dihydrodipicolinate in the cytoplasm. 2,3,4,5-Tetrahydrodipicolinate:NADP+ oxidoreductase (EC 1.3.1.26), no gene assigned.
- H+ (cpd00067_c0_c) + ACP + UDP-2,3-bis(3-hydroxytetradecanoyl)glucosamine <-> HMA + UDP-3-O-(beta-hydroxymyristoyl)-D-glucosamine in the cytoplasm. UDP-3-O-(3-hydroxymyristoyl)glucosamine acyltransferase (EC 2.3.1.191), no gene assigned.
- UDP-3-O-(beta-hydroxymyristoyl)-N-acetylglucosamine + H2O (cpd00001_c0_c) <-> UDP-3-O-(beta-hydroxymyristoyl)-D-glucosamine + Acetate in the cytoplasm. UDP-3-O-acetylglucosamine deacetylase (EC 3.5.1.108), no gene assigned.
- HMA <-> H2O (cpd00001_c0_c) + (2E)-Tetradecenoyl-[acp] in the cytoplasm. (3R)-3-Hydroxypalmitoyl-[acyl-carrier-protein] hydro-lyase (EC 2.3.1.85, 2.3.1.86, 4.2.1.59), no gene assigned.
- NAD + Myristoyl-ACP <-> H+ (cpd00067_c0_c) + NADH + (2E)-Tetradecenoyl-[acp] in the cytoplasm. Tetradecanoyl-[acyl-carrier protein]:malonyl-CoA (EC 1.3.1.9, 2.3.1.86), no gene assigned.
- NADP + D-3-Hydroxydodecanoyl-[acp] <-> 3-oxododecanoyl-acp + H+ (cpd00067_c0_c) + NADPH in the cytoplasm. (3R)-3-Hydroxydodecanoyl-[acyl-carrier-protein]:NADP+ oxidoreductase (EC 1.1.1.100, 2.3.1.85, 2.3.1.86), no gene assigned.
- Glycerol-3-phosphate (cpd00080_c0_c) + NADP <-> H+ (cpd00067_c0_c) + NADPH + Glycerone-phosphate in the cytoplasm. sn-Glycerol-3-phosphate:NADP+ 2-oxidoreductase (EC 1.1.1.94), no gene assigned.
- NADP + HMA <-> H+ (cpd00067_c0_c) + NADPH + 3-oxotetradecanoyl-acp in the cytoplasm. (3R)-3-Hydroxytetradecanoyl-[acyl-carrier-protein]:NADP+ (EC 1.1.1.100, 2.3.1.85, 2.3.1.86), no gene assigned.
- NADP + (R)-3-Hydroxyoctanoyl-[acyl-carrier protein] <-> H+ (cpd00067_c0_c) + NADPH + 3-oxooctanoyl-acp in the cytoplasm. (3R)-3-Hydroxyoctanoyl-[acyl-carrier-protein]:NADP+ oxidoreductase (EC 1.1.1.100, 2.3.1.85, 2.3.1.86), no gene assigned.